STAU2: innate immunity interactions
Curated in InnateDB. Organism: Homo sapiens.

BMI1 physically associates with STAU2 (physical association). coimmunoprecipitation, epithelial cell, prostate gland, PMID 24457600